Pathway: L-arginine biosynthesis
Organism: Escherichia coli O127:H6 (strain E2348/69 / EPEC)

Class: Amino-acid biosynthesis

Regulator: Arginine repressor, gene argR (E2348C_3508), UniProt B7UJW9
  Location: Cytoplasm
  Function: Regulates arginine biosynthesis genes.

Sub-pathway: L-ornithine from N(2)-acetyl-L-ornithine (linear)
Step 1 of 1: Acetylornithine deacetylase, gene argE (E2348C_4269), UniProt B7UNT3, EC 3.5.1.16
  N(2)-acetyl-L-ornithine + H2O = L-ornithine + acetate [RHEA:15941]
  Cofactors: Zn(2+), Co(2+), glutathione
  Location: Cytoplasm
  Evidence for the pathway: by sequence model

Sub-pathway: L-arginine from L-ornithine and carbamoyl phosphate
Step 2 of 3: Argininosuccinate synthase, gene argG (E2348C_3452), UniProt B7UJ66, EC 6.3.4.5
  L-citrulline + L-aspartate + ATP = 2-(N(omega)-L-arginino)succinate + AMP + diphosphate + H(+) [RHEA:10932]
  Location: Cytoplasm
  Evidence for the pathway: by sequence model
Step 3 of 3: Argininosuccinate lyase, gene argH (E2348C_4272), UniProt B7UNT6, EC 4.3.2.1
  2-(N(omega)-L-arginino)succinate = fumarate + L-arginine [RHEA:24020]
  Location: Cytoplasm
  Evidence for the pathway: by sequence model
